ModelSEED model template for core metabolism, version 6. Each reaction is followed by the functional roles that bring it into a model.

NADH [cytosol] + 4.5 H+ [cytosol] + Ubiquinone-8 [cytosol] <=> NAD [cytosol] + 3.5 H+ [extracellular] + Ubiquinol-8 [cytosol] (rxn10122; conditional)
  requires: NADH-quinone oxidoreductase subunit 15 (EC 1.6.99.5) AND NADH-quinone oxidoreductase chain F 2 (EC 1.6.99.5) AND NAD(P)H-quinone oxidoreductase chain I (EC 1.6.5.2) AND NADH-ubiquinone oxidoreductase chain M (EC 1.6.5.3) AND NAD(P)H-quinone oxidoreductase chain H (EC 1.6.5.2) AND NADH oxidase (EC 1.6.99.3) AND NAD(P)H-quinone oxidoreductase chain K (EC 1.6.5.2) AND NAD(P)H-quinone oxidoreductase chain 5 (EC 1.6.5.2) AND NADH-ubiquinone oxidoreductase chain H (EC 1.6.5.3) AND NAD(P)H-quinone oxidoreductase subunit 3 (EC 1.6.5.2) AND NADH-ubiquinone oxidoreductase chain K (EC 1.6.5.3) AND NADH ubiquinone oxidoreductase chain A (EC 1.6.5.3) AND NADH-ubiquinone oxidoreductase chain B (EC 1.6.5.3) AND NAD(P)H-quinone oxidoreductase chain J (EC 1.6.5.2) AND NADH-ubiquinone oxidoreductase chain G (EC 1.6.5.3) AND NADH-ubiquinone oxidoreductase chain F (EC 1.6.5.3) AND NADH-ubiquinone oxidoreductase chain I (EC 1.6.5.3) AND NADH-ubiquinone oxidoreductase chain D (EC 1.6.5.3) AND NADH-ubiquinone oxidoreductase chain C (EC 1.6.5.3) AND NADH-ubiquinone oxidoreductase chain E (EC 1.6.5.3) AND NADH-ubiquinone oxidoreductase chain J (EC 1.6.5.3) AND NADH-ubiquinone oxidoreductase chain N (EC 1.6.5.3) AND NADH-ubiquinone oxidoreductase chain L (EC 1.6.5.3)
H2O [cytosol] + ATP [cytosol] + Cu2+ [cytosol] => ADP [cytosol] + Phosphate [cytosol] + Cu2+ [extracellular] + H+ [cytosol] (rxn05528; conditional)
  requires: Copper-translocating P-type ATPase (EC 3.6.3.4)
H+ [extracellular] + Fumarate [extracellular] <=> H+ [cytosol] + Fumarate [cytosol] (rxn05561; conditional)
  requires: TRAP-type C4-dicarboxylate transport system, periplasmic component OR Anaerobic C4-dicarboxylate transporter DcuB OR C4-dicarboxylate transport protein OR C4-dicarboxylate transporter DcuC (TC 2.A.61.1.1) OR Anaerobic C4-dicarboxylate transporter DcuA OR Na+/H+-dicarboxylate symporter

Name of this pathway: Clustering-based subsystems